iECH74115_1262: Translation
Organism: Escherichia coli O157:H7 str. EC4115
1 reaction and 1 gene.

reaction | equation | compartment | EC | gene rule | PMID
PSUDS: Pseudouridylate synthase | 2 H+ + Alpha-D-Ribose 5-phosphate + Uracil => H2O + Pseudouridine 5 phosphate C9H11N2O9P | cytosol | - | rluD [ECH74115_3835] | -